Pathway: tRNA modification
Organism: Shigella boydii serotype 4 (strain Sb227)

Class: tRNA modification

Member: tRNA-cytidine(32) 2-sulfurtransferase, gene ttcA (SBO_1717), UniProt Q320D9, EC 2.8.1.-
  cytidine(32) in tRNA + S-sulfanyl-L-cysteinyl-[cysteine desulfurase] + AH2 + ATP => 2-thiocytidine(32) in tRNA + L-cysteinyl-[cysteine desulfurase] + A + AMP + diphosphate + H(+) [RHEA:57048]
  Cofactors: Mg(2+), [4Fe-4S] cluster
  Location: Cytoplasm
  Function: Catalyzes the ATP-dependent 2-thiolation of cytidine in position 32 of tRNA, to form 2-thiocytidine (s(2)C32). The sulfur atoms are provided by the cysteine/cysteine desulfurase (IscS) system.
  Evidence for the pathway: by sequence model
Member: Sulfur carrier protein TusA, gene tusA (SBO_3467), UniProt Q31VF6
  Location: Cytoplasm
  Function: Sulfur carrier protein involved in sulfur trafficking in the cell. Part of a sulfur-relay system required for 2-thiolation during synthesis of 2-thiouridine of the modified wobble base 5-methylaminomethyl-2-thiouridine (mnm(5)s(2)U) in tRNA. Interacts with IscS and stimulates its cysteine desulfurase activity. Accepts an activated sulfur from IscS, which is then transferred to TusD, and thus determines the direction of sulfur flow from IscS to 2-thiouridine formation. Also appears to be involved in sulfur transfer for the biosynthesis of molybdopterin.
  Evidence for the pathway: by sequence model
